A drug

## Properties
* Formula: C11H14N4O4
* Exact mass: 266.1015
* Mol weight: 266.25

## Efficacy
* Bronchodilator, Phosphodiesterase inhibitor

## Targets
* PDE2A
* ADORA2A

## Pathways of the targets
* cGMP-PKG signaling pathway (hsa04022)
* cAMP signaling pathway (hsa04024)
* Neuroactive ligand-receptor interaction (hsa04080)

## Class
* Respiratory system agent
* DG01616  Xanthine derivative
* DG01609  Xanthine-type bronchodilator

Name of this drug: Doxofylline (USAN/INN)
KEGG drug D03898
Also called: Maxivent (TN)

## Classification
* Anatomical Therapeutic Chemical (ATC) classification > R RESPIRATORY SYSTEM > R03 DRUGS FOR OBSTRUCTIVE AIRWAY DISEASES > R03D OTHER SYSTEMIC DRUGS FOR OBSTRUCTIVE AIRWAY DISEASES > R03DA Xanthines > R03DA11 Doxofylline
* Drug groups > Respiratory system agent > DG01616  Xanthine derivative > DG01609  Xanthine-type bronchodilator
* Target-based classification of drugs > G Protein-coupled receptors > Rhodopsin family > Adenosine > ADORA2A
* Target-based classification of drugs > Enzymes > Hydrolases (EC3) > Phosphodiesterases > PDE2A

## Comment
* Xanthine derivative
* ATC code: R03DA11

## Cross-references
* CAS: 69975-86-6
* PubChem: 17397982
* PDB-CCD: 7UH[PDBj]
* LigandBox: D03898
* NIKKAJI: J23.295E
